The mechanism by which NBP attenuates I/R‐induced skeletal muscle injury
N‐butylphthalide (NBP) ameliorated ischemia/reperfusion‐induced skeletal muscle injury in male mice via activating Sirt1/Nrf2 signaling pathway. Peng Lu, et al. Physiol Rep. 2024 Dec;12(23). PMC11607470, F5

Schematic of the mechanism by which NBP attenuates I/R‐induced skeletal muscle injury. NBP may alleviate I/R‐induced skeletal muscle injury by activating the Sirt1/Nrf2 signaling pathway and promoting the expression of Myog and MyoD, thereby exerting a protective effect during the progression of I/R‐induced skeletal muscle damage

Automatic matches of the figure's words to Homo sapiens gene names (unchecked): NUBP1, TP63, COASY, SIRT1, GABPA, NFE2L2, MYOG, MYOD1
